bikaverin biosynthesis (MetaCyc pathway; reactions matched in BKMS-react)

1. malonyl-CoA + soluble [acyl-carrier protein] + H+ = nonadecane-2,4,6,8,10,12,14,16,18-nononyl-[acp] + coenzyme A + CO2
   enzyme:  (EC 2.3.1)
   note: natural substrates, generic, protein
   ids: MetaCyc RXN-16882
2. pre-bikaverin + NADPH + H+ + dioxygen = 7-hydroxy-pre-bikaverin + NADP+ + H2O
   enzyme:  (EC 1.14.13)
   note: natural substrates
   ids: MetaCyc RXN-16884
3. 7,10-diketo-pre-bikaverin + NADPH + H+ + dioxygen = 6-hydroxy-norbikaverin + NADP+ + H2O
   enzyme:  (EC 1.14.13)
   note: natural substrates
   ids: MetaCyc RXN-16885
4. S-adenosyl-L-methionine + 6-hydroxy-norbikaverin = norbikaverin + S-adenosyl-L-homocysteine
   enzyme:  (EC 2.1.1)
   note: natural substrates
   ids: MetaCyc RXN-16887
5. S-adenosyl-L-methionine + norbikaverin = bikaverin + S-adenosyl-L-homocysteine
   enzyme:  (EC 2.1.1)
   note: natural substrates
   ids: MetaCyc RXN-16888
6. nonadecane-2,4,6,8,10,12,14,16,18-nononyl-[acp] = pre-bikaverin + soluble [acyl-carrier protein] + H2O
   enzyme:  (EC 2.3.1)
   note: natural substrates, generic, protein
   ids: MetaCyc RXN-16883
7. 7-hydroxy-pre-bikaverin + NADP+ = 7,10-diketo-pre-bikaverin + NADPH + H+
   enzyme:  (EC 1.1.1)
   note: natural substrates
   ids: MetaCyc RXN-16886
8. 7-hydroxy-pre-bikaverin + NAD+ = 7,10-diketo-pre-bikaverin + NADH + H+
   enzyme:  (EC 1.1.1)
   note: natural substrates
   ids: MetaCyc RXN-16886_WOP
Gene names in square brackets are Swiss-Prot proteins with that EC number.